SynGO synapse annotation of NRG3
Organism: Homo sapiens
Type: Gene Ontology causal activity model
Rationale: Fig.1: "Nicotine effects on OFC neuroplasticity rely on NRG3/ErbB4 signaling" - "However, DL-AP5 did not block either nicotine- or NRG3-induced conversion of LTP to LTD (Figure 1b). These results indicate that acute application of either nicotine or NRG3 can strongly regulate the direction of long-term plasticity in the OFC and that this regulation is independent of NMDA receptor activation.". Experimental description: - "Male B6/129F1 and NRG3ska (Jackson Laboratories; 6-10 weeks of age; 20-25 g) were used in both the electrophysiology and molecular experiments. NRG3ska mice..." - Applied NRG3 is of human species (traced back to supplier Sino Biological)
Gene products: NRG3

Annotated activities:
1. activity of NRG3 [field potential recording, over expression analysis: PMID 29114105]
   part of: modulation of chemical synaptic transmission (occurs in glutamatergic synapse (part of neocortex)) [PMID 29114105]